Kinetic measurements of one enzymatic reaction
Bacillus subtilis: 2-succinyl-5-enolpyruvyl-6-hydroxy-3-cyclohexene-1-carboxylic-acid synthase (EC 2.2.1.9), menD (P23970). Source: Structure and reactivity of Bacillus subtilis MenD catalyzing the first committed step in menaquinone biosynthesis (PMID 20600129).
  - forward direction; cofactor Mg2+; pH 7.8, 23 °C; Km(Isochorismate) 1.1e-06 ± 2e-07 M, kcat 0.3167 ± 0.01667 s^-1, concentration(Mg2+) 0.005 M, Km(2-Oxoglutarate) 2.2e-05 ± 5e-06 M, kcat/Km(2-Oxoglutarate) 1.067e+04 ± 5000 M^-1 s^-1, kcat/Km(Isochorismate) 3.167e+05 ± 5e+04 M^-1 s^-1, kcat 0.2333 ± 0.03333 s^-1
  - forward direction; cofactor Mg2+

Reaction: 2-Oxoglutarate + Isochorismate <-> CO2 + 5-Enolpyruvoyl-6-hydroxy-2-succinyl-cyclohex-3-ene-1-carboxylate (SABIO-RK)